Valine, leucine and isoleucine degradation in Gloeocapsopsis dulcis
Subsystem of Moore2023 - Gloeocapsopsis dulcis model  (BioModels MODEL2303050001), a genome-scale metabolic model of Gloeocapsopsis dulcis. It holds 4 reactions.
The model assigns no subsystems; reactions are grouped by the KEGG pathway of their KEGG reaction, so a group may be only a fragment of its pathway.

1. (2S,3S)-3-hydroxy-2-methylbutanoyl-CoA:NAD+ oxidoreductase, EC 1.1.1.178, 1.1.1.35
   NAD + 2-methyl-3-hydroxy-butyryl-CoA ⇌ NADH + H+ + 2-Methylacetoacetyl-CoA  (cytosol)

2. L-Valine:2-oxoglutarate aminotransferase, EC 2.6.1.42, 2.6.1.6
   2-Oxoglutarate + L-Valine ⇌ L-Glutamate + 3-Methyl-2-oxobutanoate  (cytosol)

3. L-Leucine:2-oxoglutarate aminotransferase, EC 2.6.1.67, 2.6.1.42, 2.6.1.6
   2-Oxoglutarate + L-Leucine ⇌ L-Glutamate + 4MOP  (cytosol)

4. L-Isoleucine:2-oxoglutarate aminotransferase, EC 2.6.1.42
   2-Oxoglutarate + L-Isoleucine ⇌ L-Glutamate + 3MOP  (cytosol)